2-isopropyl-6-methyl-4-pyrimidinol
Homo sapiens, Comparative Toxicogenomics Database, MeSH C561419

Interactions in context:
- [[[Environmental Pollutants results in increased abundance of Insecticides] which results in increased abundance of Diazinon] which results in increased abundance of 2-isopropyl-6-methyl-4-pyrimidinol] which results in decreased methylation of KISS1 gene (PMID 36657687)
